Curated chemical-gene interactions, Comparative Toxicogenomics Database
Organism: Mus musculus

Interactions in context:
- the compound binds to and results in decreased metabolism of and results in decreased secretion of ACHE protein (PMID 23047022)

Effects on cell and tissue processes:
- the compound inhibits the reaction [Tetradecanoylphorbol Acetate results in increased protein disulfide isomerase activity], in Neutrophils (PMID 28532685)

Compound: Bacitracin (MeSH D001414)
